Data on one enzyme class from the literature (BRENDA) (part 1 of 2)
Reaction: N6-(L-1,3-dicarboxypropyl)-L-lysine + NAD+ + H2O = L-lysine + 2-oxoglutarate + NADH + H+
Reaction and mechanism in Saccharomyces cerevisiae: N6-(L-1,3-dicarboxypropyl)-L-lysine + NAD+ + H2O = L-lysine + 2-oxoglutarate + NADH + H+ (mechanism) [Fujioka 1984, Fujioka 1981a, Fujioka 1970]; N6-(L-1,3-dicarboxypropyl)-L-lysine + NAD+ + H2O = L-lysine + 2-oxoglutarate + NADH + H+ mechanism [Sugimoto 1978]; N6-(L-1,3-dicarboxypropyl)-L-lysine + NAD+ + H2O = L-lysine + 2-oxoglutarate + NADH + H+ (ordered addition of NAD followed by saccharopine in the physiologic reaction direction. In the opposite direction, NADH adds to the enzyme first, while there is no preference for the order of binding of alpha-ketoglutarate and lysine) [Xu 2006]; N6-(L-1,3-dicarboxypropyl)-L-lysine + NAD+ + H2O = L-lysine + 2-oxoglutarate + NADH + H+ (model of proton shuttle mechanism. Concerted proton and hydride transfer, proton transfer exists in at least two sequential transition states) [Xu 2007a]
Natural substrates and products in Saccharomyces cerevisiae: N6-(L-1,3-dicarboxypropyl)-L-lysine + NAD+ + H2O -> L-lysine + 2-oxoglutarate + NADH (involved in lysine biosynthesis) [Saunders 1966]; N6-(L-1,3-dicarboxypropyl)-L-lysine + NAD+ + H2O -> L-lysine + 2-oxoglutarate + NADH (last step of alpha-aminoadipate pathway for lysine biosynthesis) [Saunders 1966, Fujioka 1981a]; L-lysine + 2-oxoglutarate + NADH + H+ <=> N6-(L-1,3-dicarboxypropyl)-L-lysine + NAD+ + H2O [Bobyk 2011]; N6-(L-1,3-dicarboxypropyl)-L-lysine + NAD+ + H2O <=> L-lysine + 2-oxoglutarate + NADH + H+ [Bobyk 2011, Al-Saryi 2017]; N6-(L-1,3-dicarboxypropyl)-L-lysine + NAD+ + H2O <=> L-lysine + 2-oxoglutarate + NADH [Kumar 2012a]; L-lysine + 2-oxoglutarate + NADH <=> N6-(L-1,3-dicarboxypropyl)-L-lysine + NAD+ + H2O [Kumar 2012b]; N6-(L-1,3-dicarboxypropyl)-L-lysine + NAD+ + H2O -> L-lysine + 2-oxoglutarate + NADH [Sheng 2013]
Substrates and products in Saccharomyces cerevisiae: N6-(L-1,3-dicarboxypropyl)-L-lysine + NAD+ + H2O <=> L-lysine + 2-oxoglutarate + NADH (high specificity with respect to coenzyme and substrate) [Saunders 1966]; N6-(L-1,3-dicarboxypropyl)-L-lysine + NAD+ + H2O <=> L-lysine + 2-oxoglutarate + NADH (i.e. saccharopine) [Saunders 1966, Fujioka 1970]; N6-(L-1,3-dicarboxypropyl)-L-lysine + NAD+ + H2O -> L-lysine + 2-oxoglutarate + NADH (A-stereospecific in hydrogen transfer in the synthesis of saccharopine from alpha-ketoglutarate and L-lysine) [Fujioka 1979]; N6-(L-1,3-dicarboxypropyl)-L-lysine + NAD+ + H2O -> L-lysine + 2-oxoglutarate + NADH (high specificity with respect to coenzyme and substrate) [Broquist 1971]; L-lysine + 2-oxoglutarate + NADH -> N6-(L-1,3-dicarboxypropyl)-L-lysine + NAD+ + H2O [Xu 2006]; N6-(L-1,3-dicarboxypropyl)-L-lysine + NAD+ + H2O <=> L-lysine + 2-oxoglutarate + NADH [Xu 2006, Andi 2007]; N6-(L-1,3-dicarboxypropyl)-L-lysine + NAD+ + H2O <=> L-lysine + 2-oxoglutarate + NADH + H+ [Xu 2007a]; L-lysine + alpha-ketoadipate + NADH -> ? [Xu 2007b]; L-lysine + alpha-ketobutyrate + NADH -> ? [Xu 2007b]; L-lysine + alpha-ketomalonate + NADH -> ? [Xu 2007b]; L-lysine + alpha-ketovalerate + NADH -> ? [Xu 2007b]; L-lysine + glyoxylate + NADH -> ? [Xu 2007b]; L-lysine + pyruvate + NADH -> ? [Xu 2007b]; 3-acetylpyridine adenine dinucleotide, 3-pyridinealdehyde adenine dinucleotide, and thionicotinamide adenine dinucleotide can serve as a substrate in the oxidative deamination reaction, as can glyoxylate, pyruvate, alpha-ketobutyrate, alpha-ketovalerate, alpha-ketomalonate, and alpha-ketoadipate in the reverse reaction [Xu 2007b]; N6-(L-1,3-dicarboxypropyl)-L-lysine + NAD+ + H2O <=> L-lysine + 2-oxoglutarate + NADH + H+ (the enzyme is specific for L-lysine) [Xu 2007b]; N6-(L-1,3-dicarboxypropyl)-L-lysine + NAD+ + H2O -> L-lysine + 2-oxoglutarate + NADH + H+ [Burk 2007, Ekanayake 2010]; L-lysine + 2-oxoglutarate + NADH + H+ -> N6-(L-1,3-dicarboxypropyl)-L-lysine + NAD+ + H2O [Ekanayake 2010]
Cofactors in Saccharomyces cerevisiae: NAD+ [Saunders 1966, Fujioka 1984, Fujioka 1981a, Fujioka 1981b, Ogawa 1980, Fujioka 1980, Fujioka 1979, Ogawa 1979, Sugimoto 1978, Ogawa 1978, Fujioka 1975, Fujioka 1974, Fujioka 1972, Fujioka 1970, Broquist 1971, Xu 2007a, Andi 2007, Xu 2007b, Burk 2007, Bobyk 2011, Kumar 2012a, Kumar 2012b, Sheng 2013, Al-Saryi 2017]; NADH (A-stereospecific) [Fujioka 1979]; very low reaction rate with NADPH [Fujioka 1974]; not: NADP+ [Fujioka 1974]; 5% of NADH reaction [Broquist 1971]; NADH [Xu 2007b, Al-Saryi 2017]; NADPH (NADPH can substitute for NADH) [Xu 2007b]
Inhibitors (-) in Saccharomyces cerevisiae: iodoacetate (not) [Saunders 1966]; p-hydroxymercuribenzoate (NAD+ protects) [Saunders 1966]; diethyldicarbonate [Fujioka 1981a, Fujioka 1980]; pyridoxal 5'-phosphate (reversible inactivation) [Fujioka 1981a]; 2,3-Butanedione (protection by L-leucine, NADH and 2-oxoglutarate) [Fujioka 1981b]; p-chloromercuribenzoate [Fujioka 1981b, Ogawa 1979, Ogawa 1978]; pyridoxal 5'-phosphate reversible inactivation [Ogawa 1980]; 5,5'-dithiobis(2-nitrobenzoate) [Ogawa 1979]; iodoacetamide [Ogawa 1979]; iodoacetate (slight) [Ogawa 1979]; Mersalyl [Ogawa 1979]; N-Butylmaleimide [Ogawa 1979]; N-ethylmaleimide [Ogawa 1979]; o-Iodosobenzoate [Ogawa 1979]; iodoacetate (NAD+ and NADH protect) [Ogawa 1978]; 2-oxoglutarate (substrate inhibition) [Fujioka 1975, Fujioka 1970]; lysine (substrate inhibition) [Fujioka 1975, Fujioka 1970]; no substrate inhibition by NADH, NAD+ and saccharopine [Fujioka 1975]; NADH (not) [Fujioka 1975]; amino acids (hydrophobic amino acids with 5 or 6 carbon atoms; not: dicarboxylic amino acids, aspartate, glutamate, 2-aminoadipate) [Fujioka 1972]; L-isoleucine [Fujioka 1972, Xu 2007b]; L-leucine [Fujioka 1972]; L-norleucine [Fujioka 1972]; L-ornithine [Fujioka 1972, Xu 2007b]; NADH (substrate inhibition) [Fujioka 1970]; p-hydroxymercuribenzoate (inhibition counteracted by 2-mercaptoethanol or glutathione) [Broquist 1971]; alpha-ketoglutarate (substrate inhibition, uncompetitive versus NADH) [Xu 2006]; L-lysine (substrate inhibition, competitive versus NADH) [Xu 2006]; detailed analysis of inhibition patterns for product and dead end inhibitors [Xu 2006]; saccharopine (product inhibition, uncompetitive versus NADH) [Xu 2006]; 2-oxoglutarate [Xu 2007a]; L-leucine (L-leucine is a competitive inhibitor against L-lysine at pH 6.5-12.5) [Xu 2007a]; L-lysine [Xu 2007a, Xu 2007b]; oxalylglycine (at pH 5.45 and 9.58, oxalylglycine is competitive versus 2-oxoglutarate) [Xu 2007a]; 2',3'-cyclic NADP [Xu 2007b]; 2',3'-cyclic NADP+ [Xu 2007b]; adenosine [Xu 2007b]; adipate [Xu 2007b]; ADP [Xu 2007b]; ADP-ribose [Xu 2007b]; alpha-ketoadipate [Xu 2007b]; alpha-ketoglutarate [Xu 2007b]; alpha-ketoisovalerate [Xu 2007b]; alpha-ketomalonate [Xu 2007b]; alpha-ketopimelate [Xu 2007b]; AMP [Xu 2007b]; D-Lysine [Xu 2007b]; Glutarate [Xu 2007b]; L-arginine [Xu 2007b]; L-glutamine [Xu 2007b]; L-leucine (dead-end inhibition by L-leucine is uncompetitive versus NADPH) [Xu 2007b]; L-methionine [Xu 2007b]; L-norvaline [Xu 2007b]; L-valine [Xu 2007b]
Inhibitors (-) in Saccharomyces cerevisiae: malonate [Xu 2007b]; not inhibited by L-asparagine at pH 7.0 [Xu 2007b]; NAD+ [Xu 2007b, Ekanayake 2010, Bobyk 2011]; NADH [Xu 2007b, Ekanayake 2010]; NADP+ (NADP+ is competitive versus NADPH when NADPH serves as the coenzyme) [Xu 2007b]; NMN [Xu 2007b]; oxalate [Xu 2007b]; oxaloacetate [Xu 2007b]; oxalylglycine [Xu 2007b]; pyridine 2,3-dicarboxylate [Xu 2007b]; Pyridine 2,4-dicarboxylate [Xu 2007b]; succinate [Xu 2007b]; oxalylglycine (competitive against lysine with mutant E78A, noncompetitive with mutants E78Q, E122Q, E78Q/E122Q, E122A, E78A/E122A) [Ekanayake 2010]
Ki in Saccharomyces cerevisiae: inhibition studies with substrates analogues [Fujioka 1972]; 27.8 mM for L-lysine (25°C, pH 7.0) [Xu 2006]; 28 mM for alpha-ketoglutarate (25°C, pH 7.0) [Xu 2006]; 0.018 mM for NADH (at pH 7.0) [Xu 2007b]; 0.055 mM for AMP (at pH 7.0) [Xu 2007b]; 0.093 mM for ADP (at pH 7.0) [Xu 2007b]; 0.1 mM for oxalylglycine (at pH 7.0) [Xu 2007b]; 0.125 mM for L-leucine (at pH 6.0) [Xu 2007b]; 0.29 mM for ADP-ribose (at pH 7.0) [Xu 2007b]; 0.42 mM for adenosine (at pH 7.0) [Xu 2007b]; 0.6 mM for alpha-ketoglutarate (at pH 7.0) [Xu 2007b]; 1 mM for Glutarate (at pH 7.0) [Xu 2007b]; 1.1 mM for L-lysine (at pH 7.0) [Xu 2007b]; 1.1 mM for Pyridine 2,4-dicarboxylate (at pH 7.0) [Xu 2007b]; 1.13 mM for L-norvaline (at pH 7.0) [Xu 2007b]; 1.2 mM for NADP (at pH 7.0) [Xu 2007b]; 1.5 mM for 2',3'-cyclic NADP (at pH 7.0) [Xu 2007b]; 1.56 mM for NAD+ (at pH 7.0) [Xu 2007b]; 3.12 mM for L-methionine (at pH 7.0) [Xu 2007b]; 3.5 mM for NADP+ (at pH 7.0) [Xu 2007b]; 5 mM for L-ornithine (at pH 7.0) [Xu 2007b]; 5.3 mM for alpha-ketoadipate (at pH 7.0) [Xu 2007b]; 5.5 mM for D-Lysine (at pH 7.0) [Xu 2007b]; 5.6 mM for L-leucine (at pH 7.0) [Xu 2007b]; 6.4 mM for oxaloacetate (at pH 7.0) [Xu 2007b]; 7.2 mM for NMN (at pH 7.0) [Xu 2007b]; 16 mM for L-glutamine (at pH 7.0) [Xu 2007b]; 16.4 mM for L-arginine (at pH 7.0) [Xu 2007b]; 18 mM for alpha-ketopimelate (at pH 7.0) [Xu 2007b]; 18.3 mM for pyridine 2,3-dicarboxylate (at pH 7.0) [Xu 2007b]; 21 mM for succinate (at pH 7.0) [Xu 2007b]; 22 mM for L-isoleucine (at pH 7.0) [Xu 2007b]; 24 mM for malonate (at pH 7.0) [Xu 2007b]; 24 mM for alpha-ketomalonate (at pH 7.0) [Xu 2007b]; 36 mM for oxalate (at pH 7.0) [Xu 2007b]; 36 mM for alpha-ketoisovalerate (at pH 7.0) [Xu 2007b]; 50 mM for adipate (at pH 7.0) [Xu 2007b]; 140 mM for L-valine (at pH 7.0) [Xu 2007b]; 0.015 mM for NADH (mutant E78A/E122A, 25°C, pH 7.2) [Ekanayake 2010]; 0.017 mM for NADH (wild-type, 25°C, pH 7.2) [Ekanayake 2010]; 0.019 mM for NADH (mutant E122A, 25°C, pH 7.2) [Ekanayake 2010]; 0.038 mM for NADH (mutant E78A, 25°C, pH 7.2) [Ekanayake 2010]; 0.5 mM for NAD+ (mutant E78Q, 25°C, pH 7.2) [Ekanayake 2010]; 1.1 mM for NAD+ (wild-type, 25°C, pH 7.2) [Ekanayake 2010]; 1.9 mM for NAD+ (mutant E122Q, 25°C, pH 7.2) [Ekanayake 2010]; 1.1 mM for NAD+ (wild type enzyme, at pH 7.0 and 25°C) [Bobyk 2011]; 1.4 mM for NAD+ (mutant enzyme C205S, at pH 7.0 and 25°C) [Bobyk 2011]; 1.5 mM for NAD+ (mutant enzyme C205V, at pH 7.0 and 25°C) [Bobyk 2011]
KM in Saccharomyces cerevisiae: 0.44 mM for 2-oxoglutarate [Saunders 1966, Broquist 1971]; 0.46 mM for NADH [Saunders 1966, Broquist 1971]; 12 mM for L-lysine [Saunders 1966, Broquist 1971]; 0.1 mM for NAD+ [Fujioka 1970]; 1.67 mM for saccharopine [Fujioka 1970]; 0.019 mM for NADH (25°C, pH 7.0) [Xu 2006]; 0.9 mM for NAD+ (25°C, pH 7.0) [Xu 2006]; 1.1 mM for L-lysine (25°C, pH 7.0) [Xu 2006]; 6.7 mM for N6-(L-1,3-dicarboxypropyl)-L-lysine (25°C, pH 7.0) [Xu 2006]; detailed kinetic analysis including pH-dependance and deuterium kinetic effects [Xu 2007a]; 0.11 mM for 2-oxoglutarate (at pH 7.0) [Xu 2007b]; 4.1 mM for pyruvate (at pH 7.0) [Xu 2007b]; 5.3 mM for alpha-ketoadipate (at pH 7.0) [Xu 2007b]; 6.4 mM for glyoxylate (at pH 7.0) [Xu 2007b]; 24 mM for alpha-ketomalonate (at pH 7.0) [Xu 2007b]; 94 mM for alpha-ketovalerate (at pH 7.0) [Xu 2007b]; 153 mM for alpha-Ketobutyrate (at pH 7.0) [Xu 2007b]; 0.014 mM for NADH (mutant E78Q, 25°C, pH 7.2) [Ekanayake 2010]; 0.019 mM for NADH (wild-type, 25°C, pH 7.2) [Ekanayake 2010]; 0.025 mM for NADH (mutant E122Q, 25°C, pH 7.2) [Ekanayake 2010]; 0.036 mM for NADH (mutant E78A, 25°C, pH 7.2) [Ekanayake 2010]; 0.062 mM for NADH (mutant E122A, 25°C, pH 7.2) [Ekanayake 2010]; 0.11 mM for 2-oxoglutarate (wild-type, 25°C, pH 7.2) [Ekanayake 2010]; 0.12 mM for NADH (mutant E78Q/E122Q, 25°C, pH 7.2) [Ekanayake 2010]; 0.133 mM for NADH (mutant E78A/E122A, 25°C, pH 7.2) [Ekanayake 2010]; 0.18 mM for 2-oxoglutarate (mutant E78A, 25°C, pH 7.2) [Ekanayake 2010]; 0.23 mM for 2-oxoglutarate (mutant E78Q, 25°C, pH 7.2) [Ekanayake 2010]; 0.3 mM for 2-oxoglutarate (mutant E122Q, 25°C, pH 7.2) [Ekanayake 2010]; 0.55 mM for 2-oxoglutarate (mutant E122A, 25°C, pH 7.2) [Ekanayake 2010]; 0.62 mM for L-lysine (mutant E78A, 25°C, pH 7.2) [Ekanayake 2010]; 0.9 mM for NAD+ (wild-type, 25°C, pH 7.2) [Ekanayake 2010]; 1.1 mM for NAD+ (mutant E78Q, 25°C, pH 7.2) [Ekanayake 2010]; 1.1 mM for L-lysine (wild-type, 25°C, pH 7.2) [Ekanayake 2010]; 2 mM for N6-(L-1,3-dicarboxypropyl)-L-lysine (mutant E78Q, 25°C, pH 7.2) [Ekanayake 2010]; 2 mM for 2-oxoglutarate (mutant E78Q/E122Q, 25°C, pH 7.2) [Ekanayake 2010]; 3.3 mM for NAD+ (mutant E122Q, 25°C, pH 7.2) [Ekanayake 2010]; 4 mM for L-lysine (mutant E78Q, 25°C, pH 7.2) [Ekanayake 2010]; 4.8-5 mM for 2-oxoglutarate (mutant E78A/E122A, 25°C, pH 7.2) [Ekanayake 2010]; 6.7 mM for N6-(L-1,3-dicarboxypropyl)-L-lysine (wild-type, 25°C, pH 7.2) [Ekanayake 2010]; 11 mM for L-lysine (mutant E122Q, 25°C, pH 7.2) [Ekanayake 2010]
KM in Saccharomyces cerevisiae: 14 mM for N6-(L-1,3-dicarboxypropyl)-L-lysine (mutant E122Q, 25°C, pH 7.2) [Ekanayake 2010]; 27.1 mM for L-lysine (mutant E78Q/E122Q, 25°C, pH 7.2) [Ekanayake 2010]; 36.5 mM for L-lysine (mutant E122A, 25°C, pH 7.2) [Ekanayake 2010]; 190.7 mM for L-lysine (mutant E78A/E122A, 25°C, pH 7.2) [Ekanayake 2010]; 0.01 mM for NADH (mutant enzyme C205S, at pH 7.0 and 25°C) [Bobyk 2011]; 0.019 mM for NADH (wild type enzyme, at pH 7.0 and 25°C) [Bobyk 2011]; 0.05 mM for NADH (mutant enzyme C205V, at pH 7.0 and 25°C) [Bobyk 2011]; 0.11 mM for 2-oxoglutarate (wild type enzyme, at pH 7.0 and 25°C) [Bobyk 2011]; 0.11 mM for 2-oxoglutarate (mutant enzyme C205S, at pH 7.0 and 25°C) [Bobyk 2011]; 0.2 mM for N6-(L-1,3-dicarboxypropyl)-L-lysine (mutant enzyme C205S, at pH 7.0 and 25°C) [Bobyk 2011]; 0.38 mM for 2-oxoglutarate (mutant enzyme C205V, at pH 7.0 and 25°C) [Bobyk 2011]; 0.89 mM for L-lysine (mutant enzyme C205S, at pH 7.0 and 25°C) [Bobyk 2011]; 0.9 mM for NAD+ (wild type enzyme, at pH 7.0 and 25°C) [Bobyk 2011]; 1.1 mM for L-lysine (wild type enzyme, at pH 7.0 and 25°C) [Bobyk 2011]; 1.2 mM for NAD+ (mutant enzyme C205V, at pH 7.0 and 25°C) [Bobyk 2011]; 1.4 mM for N6-(L-1,3-dicarboxypropyl)-L-lysine (mutant enzyme C205V, at pH 7.0 and 25°C) [Bobyk 2011]; 1.8 mM for NAD+ (mutant enzyme C205S, at pH 7.0 and 25°C) [Bobyk 2011]; 3 mM for L-lysine (mutant enzyme C205V, at pH 7.0 and 25°C) [Bobyk 2011]; 6.7 mM for N6-(L-1,3-dicarboxypropyl)-L-lysine (wild type enzyme, at pH 7.0 and 25°C) [Bobyk 2011]; 0.11 mM for 2-oxoglutarate (wild type enzyme, in 100 mM HEPES, pH 7.0, at 25°C) [Kumar 2012b]; 0.89 mM for L-lysine (wild type enzyme, in 100 mM HEPES, pH 7.0, at 25°C) [Kumar 2012b]; 9 mM for 2-oxoglutarate (mutant enzyme H96Q, in 100 mM HEPES, pH 7.0, at 25°C) [Kumar 2012b]; 10 mM for 2-oxoglutarate (mutant enzyme K77M, in 100 mM HEPES, pH 7.0, at 25°C) [Kumar 2012b]; 25 mM for L-lysine (mutant enzyme K77M, in 100 mM HEPES, pH 7.0, at 25°C) [Kumar 2012b]; 96 mM for L-lysine (mutant enzyme K77M/H96Q, in 100 mM HEPES, pH 7.0, at 25°C) [Kumar 2012b]; 267 mM for L-lysine (mutant enzyme H96Q, in 100 mM HEPES, pH 7.0, at 25°C) [Kumar 2012b]; 267 mM for 2-oxoglutarate (mutant enzyme K77M/H96Q, in 100 mM HEPES, pH 7.0, at 25°C) [Kumar 2012b]
kcat in Saccharomyces cerevisiae: 18.8 s-1 for NADH [Saunders 1966]
Specific activity in Saccharomyces cerevisiae: 0.09 µmol/min/mg (crude extract) [Ogawa 1978]; 106 µmol/min/mg (after purification) [Ogawa 1978]; 0.1 µmol/min/mg (crude extract) [Fujioka 1970]; 24.6 µmol/min/mg (after purification) [Fujioka 1970]
Function in Saccharomyces cerevisiae: metabolism (saccharopine dehydrogenase is the last enzyme in the alpha-aminoadipate pathway of L-lysine biosynthesis) [Sheng 2013]; malfunction (single mutants in MDH3 or GPD1 grow on lysine-deficient medium, but an mdh3/gpd1DELTA double mutant accumulates saccharopine and displays lysine bradytrophy. Lysine biosynthesis is restored when saccharopine dehydrogenase is mislocalised to the cytosol in mdh3/gpd1DELTA cells. A decrease of saccharopine dehydrogenase activity (Lys1p-activity) causes lysine bradytrophy in mdh3/gpd1DELTA cells) [Al-Saryi 2017]; metabolism (in Saccharomyces cerevisiae, the ultimate step in lysine biosynthesis, the NAD+-dependent dehydrogenation of saccharopine to lysine, is a NAD+-dependent reaction performed inside peroxisomes. The availability of intraperoxisomal NAD+ required for saccharopine dehydrogenase activity can be sustained by both shuttles, the malate/oxaloacetate shuttle and a glycerol-3-phosphate dehydrogenase 1(Gpd1p)-dependent shuttle. The shuttles both are able to maintain the intraperoxisomal redox balance. The extent to which each of these shuttles contributes to the intraperoxisomal redox balance may depend on the growth medium. The presence of multiple peroxisomal redox shuttles allows eukaryotic cells to maintain the peroxisomal redox status under different metabolic conditions. During growth on glucose medium, saccharopine dehydrogenase (Lys1p) is the only lysine biosynthetic enzyme that is dependent on the availability of intraperoxisomal NAD+) [Al-Saryi 2017]; physiological function (saccharopine dehydrogenase, encoded by the LYS1 gene, requires NAD+ for the production of lysine. Intraperoxisomal NAD+ is required for saccharopine dehydrogenase activity) [Al-Saryi 2017]
Localisation in Saccharomyces cerevisiae: peroxisome (peroxisomal matrix, the enzyme has a peroxisomal targeting signal type 1 (PTS1)) [Al-Saryi 2017]
Variants in Saccharomyces cerevisiae: E122A (mutation increases the positive charge of the active site and affects the pKa value of the catalytic group. Kinetic mechanism similar to wild-type) [Ekanayake 2010]; E122Q (mutation increases the positive charge of the active site and affects the pKa value of the catalytic group. Kinetic mechanism similar to wild-type) [Ekanayake 2010]; E78A (mutation increases the positive charge of the active site and affects the pKa value of the catalytic group. Kinetic mechanism differs from wild-type, 2-oxoglutarate binds to enzyme and enzyme-NADH) [Ekanayake 2010]; E78A/E122A (mutation increases the positive charge of the active site and affects the pKa value of the catalytic group. Kinetic mechanism similar to wild-type) [Ekanayake 2010]; E78Q (mutation increases the positive charge of the active site and affects the pKa value of the catalytic group. Kinetic mechanism similar to wild-type) [Ekanayake 2010]; E78Q/E122Q (mutation increases the positive charge of the active site and affects the pKa value of the catalytic group. Kinetic mechanism similar to wild-type) [Ekanayake 2010]; C205S (the Km for N6-(L-1,3-dicarboxypropyl)-L-lysine decreases by more than 30fold for the C205S mutant) [Bobyk 2011]; C205V (the Km for N6-(L-1,3-dicarboxypropyl)-L-lysine decreases by 5fold for the C205V mutant) [Bobyk 2011]; E16Q/C205S (the mutation decreases the turnover number by about 15fold) [Kumar 2012a]; K13M/C205S (the mutation decreases the turnover number by about 15fold) [Kumar 2012a]; H96Q (the mutation results in 100 and more than 1000fold increases in Km values for L-lysine and 2-oxoglutarate, respectively) [Kumar 2012b]; K77M (the mutation results in 28 and 90fold increases in Km values for L-lysine and 2-oxoglutarate, respectively) [Kumar 2012b]; K77M/H96Q (the mutations result in 300 and 80fold increases in Km values for L-lysine and 2-oxoglutarate, respectively) [Kumar 2012b]; generation of a mdh3/gpd1DELTA double mutant that accumulates saccharopine and displays lysine bradytrophy. Lysine biosynthesis is restored when saccharopine dehydrogenase is mislocalised to the cytosol in mdh3/gpd1DELTA cells. Recombinantly expressed GFP-tagged Lys1p colocalizes with the peroxisomal marker HcRed-PTS1 in glucose-grown cells. A disruption of the peroxisomal NAD+/NADH ratio as a consequence of a block in the redox shuttles leads to an increase in the Lys1p substrate/product ratio. The saccharopine/lysine ratio increases in mdh3/gpd1DELTA cells by more than 80fold. When Lys1p is mislocalised to the cytosol in mdh3/gpd1DELTA cells, the cytosolic pool of NAD+ supports Lys1p activity and lysine biosynthesis is restored. A decrease of saccharopine dehydrogenase activity (Lys1p-activity) causes lysine bradytrophy in mdh3/gpd1DELTA cells [Al-Saryi 2017]
Subunits in Saccharomyces cerevisiae: monomer (1 * 39000, SDS-PAGE) [Ogawa 1978]; x * 41464, calculated from amino acid sequence [Bobyk 2011]
Molecular weight in Saccharomyces cerevisiae: 49000 Da (sucrose density gradient centrifugation) [Saunders 1966, Broquist 1971]; 38000-40000 Da (gel filtration, sedimentation equilibrium centrifugation, SDS-PAGE) [Ogawa 1978]; 39000 Da (1 * 39000, SDS-PAGE) [Ogawa 1978]; 41464 Da (x * 41464, calculated from amino acid sequence) [Bobyk 2011]
pH optimum in Saccharomyces cerevisiae: 7 (L-lysine + 2-oxoglutarate + NADH) [Saunders 1966, Broquist 1971]; 10 (or higher, saccharopine + NAD+ + H2O) [Saunders 1966, Broquist 1971]; 7 [Bobyk 2011]; 7.5 [Kumar 2012b]
pH range in Saccharomyces cerevisiae: 5.2-9 (half-maximal activities at pH 5.2 and 9.0, L-lysine + 2-oxoglutarate + NADH) [Saunders 1966]
Temperature optimum in Saccharomyces cerevisiae: 25 °C (assay at) [Saunders 1966, Broquist 1971]
pH stability in Saccharomyces cerevisiae: 5-8 [Saunders 1966]
Stability in Saccharomyces cerevisiae: 2-mercaptoethanol, 1 mM, stabilizes [Saunders 1966, Broquist 1971]; high salt concentration stabilizes [Saunders 1966, Broquist 1971]; bovine serum albumin stabilizes [Ogawa 1978]; unstable at enzyme concentration below 0.1 mg protein/ml [Ogawa 1978]; KCl, above 0.1 M stablizes [Broquist 1971]
Storage in Saccharomyces cerevisiae: -20°C, protein concentration above 0.1 mg/ml, pH 6.8, 1 mM EDTA, several months [Ogawa 1978]; 4°C, His-tagged mutant enzymes in 100 mM HEPES, 300 mM KCl and 300 mM imidazole at pH 8.0, several months, the mutant enzymes maintain stability and remain active [Kumar 2012a]; 4°C, mutant enzymes in 100 mM HEPES, 300 mM KCl, and 300 mM imidazole at pH 8.0, several months, no loss of activity [Kumar 2012b]
Crystal structure in Saccharomyces cerevisiae: the apo-enzyme is obtained using the hanging drop vapour diffusion method with 100 mM Tris (pH 7.0) and 22% (w/v) PEG 8000, sulfate-, AMP-, and oxalylglycine-bound enzyme crystals are obtained by the hanging drop vapour diffusion method with 26% (w/v) PEG-MME 2000 in 100 mM Tris (pH 7.0) containing 200 mM (NH4)2SO4, or with 24% (w/v) PEG-MME 2000 in 100 mM Bis-Tris, pH 6.5, or with 24% (w/v) PEG-MME 2000 in 100 mM Tris, pH 8.0, at 4°C, respectively [Andi 2007]; in complex with NAD+ and saccharopine, hanging drop vapour diffusion method in 20% (w/v) PEG 8000, 0.1 M MES (pH 6.0), and 0.2 M Ca(OAc)2 [Burk 2007]; mutant enzyme C205S, hanging drop vapor diffusion method, using 100 mM Tris (pH 7.0), 30% (w/v) PEG-MME 2000 at 4°C [Kumar 2012b]
Cloning in Saccharomyces cerevisiae: expressed in Escherichia coli BL21 (DE3)-RIL cells [Andi 2007, Kumar 2012a, Kumar 2012b]; expressed in Escherichia coli B834(DE3) cells [Burk 2007]; expressed in Escherichia coli BL21(DE3)-RIL cells [Bobyk 2011]; gene LYS1, recombinant expression of GFP-tagged Lys1p in glucose-grown cells, it colocalizes with the peroxisomal marker HcRed-PTS1, recombinant expression of the enzyme in mdh3/gpd1DELTA cells and mislocation to the cytosol [Al-Saryi 2017]
Purification in Saccharomyces cerevisiae: Ni-NTA column chromatography [Andi 2007]; glutathione Sepharose column chromatography [Burk 2007]; NiNTA affinity column chromatography [Bobyk 2011]; Ni2+-NTA column chromatography [Kumar 2012a]; Ni-NTA affinity column chromatography [Kumar 2012b]
Application in Saccharomyces cerevisiae: medicine (target for antimicrobial drug development) [Burk 2007]
Organism in Saccharomyces cerevisiae: baker's yeast [Ogawa 1980, Sugimoto 1978]
Natural substrates and products in Flammulina velutipes: N6-(L-1,3-dicarboxypropyl)-L-lysine + NAD+ + H2O <=> L-lysine + 2-oxoglutarate + NADH + H+ [Liu 2019]
Cofactors in Flammulina velutipes: NAD+ [Liu 2019]; NADH [Liu 2019]
Function in Flammulina velutipes: metabolism (saccharopine dehydrogenase regulates the last step of fungal lysine biosynthesis) [Liu 2019]
Source tissue in Flammulina velutipes: tissue expression analysis using primordium, elongation-pileus, elongation-stipe, maturation-pileus, and maturation-stipe from three developmental stages reveals differential expression of sdh during the different developmental stages of Flammulina velutipes. The expression level of gene Fvsdh is higher in the pileus than in the stipe whether in the elongation or maturation stage. The lysine contents are 3.03 and 2.95 mg/g in maturation-pileus and elongation-pileus, respectively. In the elongation-stipe and maturation-stipe, respectively, lysine contents are 2.49 and 2.07 mg/g [Liu 2019]; mycelium [Liu 2019]; pileus [Liu 2019]; stipe [Liu 2019]
Variants in Flammulina velutipes: enzyme overexpression from endogenous gene Fvsdh resulting in 1.1-3.0fold increased enzyme content in randomly selected transgenic strains, lysine contents are also increased from 1.12 to 1.3fold in these five transformants, except for strain T3, in which the lysine contents are the same as the control. Effects on other genes in SDH overexpressing cells: expression of the two genes, AAT and AAR, is increased in all five transformants compared with that in the wild-type. The expression of the HCS gene is increased in four transformants except for T5. The expression of the HAH gene is increased in T1, T3, and T5 but decreased in T2 and is almost the same as that of the wild-type in T4. The expression of the HIDH gene is increased in four transformants except for T4. The expression of the SDR gene is increased in four transformants except for T5, overview [Liu 2019]
pH optimum in Flammulina velutipes: 7 (assay at) [Liu 2019]
Temperature optimum in Flammulina velutipes: 37 °C (assay at) [Liu 2019]
Cloning in Flammulina velutipes: gene Fvsdh, cloned from genomic DNA, DNA and amino acid sequence determination and analysis, phylogenetic analysis and tree [Liu 2019]

Enzyme: EC 1.5.1.7: saccharopine dehydrogenase (NAD+, L-lysine-forming).
Class: Oxidoreductases > Acting on the CH-NH group of donors > With NAD+ or NADP+ as acceptor
Synonyms: dehydrogenase, saccharopine (nicotinamide adenine dinucleotide, lysine forming), epsilon-N-(L-glutaryl-2)-L-lysine:NAD oxidoreductase (L-lysine forming), Fvsdh, LYS1, Lys1p, Lysine--2-oxoglutarate reductase, lysine-2-oxoglutarate reductase, N6-(glutar-2-yl)-L-lysine:NAD oxidoreductase (L-lysine-forming), N6-(glutaryl-2)-L-lysine: NAD oxidoreductase, N6-(glutaryl-2)-L-lysine: NAD+ oxidoreductase, N6-(glutaryl-2)-l-lysine:NAD oxidoreductase, N6-(glutaryl-2)-L-lysine:NAD oxidoreductase (L-lysine forming), N6-(glutaryl-2)-L-lysine:NAD-oxidoreductase (L-lysine-forming), N6-(glutaryl-2)-L-lysine:nicotinamide adenine dinucleotide (NAD+) oxidoreductase (L-lysine-forming), NAD+-linked saccharopine dehydrogenase, saccharopine dehydrogenase, saccharopine dehydrogenase (L-lysine-forming), SDH
BRENDA pathways: lysine metabolism
KEGG pathways: Biosynthesis of secondary metabolites; Lysine biosynthesis; Lysine degradation
MetaCyc pathways: L-lysine biosynthesis IV
Protein in Saccharomyces cerevisiae: baker's yeast [Saunders 1966, Fujioka 1984, Fujioka 1981a, Fujioka 1981b, Fujioka 1980, Fujioka 1979, Ogawa 1979, Ogawa 1978, Fujioka 1975, Fujioka 1974, Fujioka 1972, Fujioka 1970, Broquist 1971]; studied in [Ogawa 1980, Sugimoto 1978, Xu 2006, Xu 2007a, Xu 2007b, Ekanayake 2010, Bobyk 2011, Kumar 2012a, Sheng 2013]; LYS1 (P38998) [Andi 2007, Burk 2007, Kumar 2012b, Al-Saryi 2017]
Names used in Saccharomyces cerevisiae: N6-(glutaryl-2)-L-lysine:NAD oxidoreductase (L-lysine forming) [Xu 2007a, Xu 2007b]; saccharopine dehydrogenase (catalyzes the final step in the alpha-aminoadipate pathway for lysine biosynthesis) [Xu 2007a]; SDH [Xu 2007a, Andi 2007, Xu 2007b, Burk 2007, Bobyk 2011, Kumar 2012a, Kumar 2012b, Sheng 2013]; N6-(glutaryl-2)-L-lysine:nicotinamide adenine dinucleotide (NAD+) oxidoreductase (L-lysine-forming) [Andi 2007]; saccharopine dehydrogenase (L-lysine-forming) [Andi 2007]; N6-(glutaryl-2)-L-lysine:NAD-oxidoreductase (L-lysine-forming) [Bobyk 2011]; N6-(glutaryl-2)-L-lysine: NAD+ oxidoreductase [Kumar 2012a]; N6-(glutaryl-2)-L-lysine: NAD oxidoreductase [Kumar 2012b]; N6-(glutaryl-2)-l-lysine:NAD oxidoreductase [Sheng 2013]; LYS1 [Al-Saryi 2017]; Lys1p [Al-Saryi 2017]; NAD+-linked saccharopine dehydrogenase [Al-Saryi 2017]
Protein in Flammulina velutipes: A0A4Y5PV56 [Liu 2019]
Names used in Flammulina velutipes: Fvsdh [Liu 2019]; saccharopine dehydrogenase [Liu 2019]

References:
[Saunders 1966] Saunders, P.P.; Broquist, H.P. Saccharopine, an intermediate of the aminoadipic acid pathway of lysine biosynthesis. IV. Saccharopine dehydrogenase (1966), J. Biol. Chem., 241, 3435-3440.
[Fujioka 1984] Fujioka, M. Chemical mechanism of saccharopine dehydrogenase (NAD+, L-lysine-forming) as deduced from initial rate pH studies (1984), Arch. Biochem. Biophys., 230, 553-559.
[Fujioka 1981a] Fujioka, M. Active-site residues of saccharopine dehydrogenase (NAD+, lysine-forming) from bakers yeast (1981), Biochem. Soc. Trans., 9, 281-282.
[Fujioka 1981b] Fujioka, M.; Takata, Y. Role of arginine residue in saccharopine dehydrogenase (L-lysine forming) from bakers yeast (1981), Biochemistry, 20, 468-472.
[Ogawa 1980] Ogawa, H.; Fujioka, M. The reaction of pyridoxal 5-phosphate with an essential lysine residue of saccharopine dehydrogenase (L-lysine-forming) (1980), J. Biol. Chem., 255, 7420-7425.
[Fujioka 1980] Fujioka, M.; Takata, Y.; Ogawa, H.; Okamoto, M. The inactivation of saccharopine dehydrogenase (L-lysine-forming) by diethyl pyrocarbonate (1980), J. Biol. Chem., 255, 937-942.
[Fujioka 1979] Fujioka, M.; Takata, Y. Stereospecificity of hydrogen transfer in the saccharopine dehydrogenase reaction (1979), Biochim. Biophys. Acta, 570, 210-212.
[Ogawa 1979] Ogawa, H.; Okamoto, M.; Fujioka, M. Chemical modification of the active site sulfhydryl group of saccharopine dehydrogenase (L-lysine-forming) (1979), J. Biol. Chem., 254, 7030-7035.
[Sugimoto 1978] Sugimoto, K.; Fujioka, M. The reaction of pyruvate with saccharopine dehydrogenase (1978), Eur. J. Biochem., 90, 301-307.
[Ogawa 1978] Ogawa, H.; Fujioka, M. Purification and characterization of saccharopine dehydrogenase from bakers yeast (1978), J. Biol. Chem., 253, 3666-3670.
[Fujioka 1975] Fujioka, M. Saccharopine dehydrogenase. Substrate inhibition studies (1975), J. Biol. Chem., 250, 8986-8989.
[Fujioka 1974] Fujioka, M.; Nakatani, Y. Saccharopine dehydrogenase. A kinetic study of coenzyme binding (1974), J. Biol. Chem., 249, 6886-6891.
[Fujioka 1972] Fujioka, M.; Nakatani, Y. Saccharopine dehydrogenase. Interaction with substrate analogues (1972), Eur. J. Biochem., 25, 301-307.
[Fujioka 1970] Fujioka, M.; Nakatani, Y. A kinetic study of saccharopine dehydrogenase reaction (1970), Eur. J. Biochem., 16, 180-186.
[Broquist 1971] Broquist, H.P. Saccharopine dehydrogenase (1971), Methods Enzymol., 17B, 124-129.
[Xu 2006] Xu, H.; West, A.H.; Cook, P.F. Overall kinetic mechanism of saccharopine dehydrogenase from Saccharomyces cerevisiae (2006), Biochemistry, 45, 12156-12166.
[Xu 2007a] Xu, H.; Alguindigue, S.S.; West, A.H.; Cook, P.F. A proposed proton shuttle mechanism for saccharopine dehydrogenase from Saccharomyces cerevisiae (2007), Biochemistry, 46, 871-882.
[Andi 2007] Andi, B.; Xu, H.; Cook, P.F.; West, A.H. Crystal structures of ligand-bound saccharopine dehydrogenase from Saccharomyces cerevisiae (2007), Biochemistry, 46, 12512-12521.
[Xu 2007b] Xu, H.; West, A.H.; Cook, P.F. Determinants of substrate specificity for saccharopine dehydrogenase from Saccharomyces cerevisiae (2007), Biochemistry, 46, 7625-7636.
[Burk 2007] Burk, D.L.; Hwang, J.; Kwok, E.; Marrone, L.; Goodfellow, V.; Dmitrienko, G.I.; Berghuis, A.M. Structural studies of the final enzyme in the alpha-aminoadipate pathway-saccharopine dehydrogenase from Saccharomyces cerevisiae (2007), J. Mol. Biol., 373, 745-754.
[Ekanayake 2010] Ekanayake, D.K.; Andi, B.; Bobyk, K.D.; West, A.H.; Cook, P.F. Glutamates 78 and 122 in the active site of saccharopine dehydrogenase contribute to reactant binding and modulate the basicity of the acid-base catalysts (2010), J. Biol. Chem., 285, 20756-20768.
[Bobyk 2011] Bobyk, K.D.; Kim, S.G.; Kumar, V.P.; Kim, S.K.; West, A.H.; Cook, P.F. The oxidation state of active site thiols determines activity of saccharopine dehydrogenase at low pH (2011), Arch. Biochem. Biophys., 513, 71-80.
[Kumar 2012a] Kumar, V.P.; West, A.H.; Cook, P.F. Supporting role of lysine 13 and glutamate 16 in the acid-base mechanism of saccharopine dehydrogenase from Saccharomyces cerevisiae (2012), Arch. Biochem. Biophys., 522, 57-61.
[Kumar 2012b] Kumar, V.P.; Thomas, L.M.; Bobyk, K.D.; Andi, B.; Cook, P.F.; West, A.H. Evidence in support of lysine 77 and histidine 96 as acid-base catalytic residues in saccharopine dehydrogenase from Saccharomyces cerevisiae (2012), Biochemistry, 51, 857-866.
[Sheng 2013] Sheng, X.; Gao, J.; Liu, Y.; Liu, C. Theoretical study on the proton shuttle mechanism of saccharopine dehydrogenase (2013), J. Mol. Graph. Model., 44, 17-25.
[Liu 2019] Liu, J.; Li, Q.; Jiang, P.; Xu, Z.; Zhang, D.; Zhang, L.; Zhang, M.; Yu, H.; Song, C.; Tan, Q.; Shang, X.; Wang, R. Overexpression of the saccharopine dehydrogenase gene improves lysine biosynthesis in Flammulina velutipes (2019), J. Basic Microbiol., 59, 890-900 .
[Al-Saryi 2017] Al-Saryi, N.; Al-Hejjaj, M.; Van Roermund, C.; Hulmes, G.; Ekal, L.; Payton, C.; Wanders, R.; Hettema, E. Two NAD-linked redox shuttles maintain the peroxisomal redox balance in Saccharomyces cerevisiae (2017), Sci. Rep., 7, 11868 .